Left side:
- N-acetyl-alpha-D-glucosaminyl-[heparan sulfate](n): POLYMER:11585; formula C8H15NO6(C12H15NO19S3)n, charge (0)(-4)n; polymer of CHEBI:70974
- H2O [water]: CHEBI:15377; formula H2O, charge 0; SMILES O
Right side:
- alpha-D-glucosaminyl-[heparan sulfate](n): POLYMER:9830; formula C6H14NO5(C12H15NO19S3)n, charge (1)(-4)n; polymer of CHEBI:58388
- acetate: CHEBI:30089; formula C2H3O2, charge -1; SMILES CC(=O)[O-]
Status: approved, chemically balanced.

Enzymes curated in Swiss-Prot (6 proteins, 4 organisms):
- Bos taurus (Bovine): NDST2, Bifunctional heparan sulfate N-deacetylase/N-sulfotransferase 2 (O97583; physiological direction left-to-right; experimental; PMID:9712870)
- Homo sapiens (Human): NDST1, Bifunctional heparan sulfate N-deacetylase/N-sulfotransferase 1 (P52848; physiological direction left-to-right; experimental; PMID:35137078); NDST2, Bifunctional heparan sulfate N-deacetylase/N-sulfotransferase 2 (P52849; physiological direction left-to-right; experimental; PMID:16343444)
- Mus musculus (Mouse): Ndst2, Bifunctional heparan sulfate N-deacetylase/N-sulfotransferase 2 (P52850; physiological direction left-to-right; experimental; PMID:10758005, PMID:12634318, PMID:8294485); Ndst1, Bifunctional heparan sulfate N-deacetylase/N-sulfotransferase 1 (Q3UHN9; physiological direction left-to-right; experimental; PMID:12634318)
- Rattus norvegicus (Rat): Ndst1, Bifunctional heparan sulfate N-deacetylase/N-sulfotransferase 1 (Q02353; physiological direction left-to-right; by similarity)

Literature: PMID:35137078, PMID:12634318, PMID:26109066

These participants make up RHEA:70587: N-acetyl-alpha-D-glucosaminyl-[heparan sulfate](n) + H2O = alpha-D-glucosaminyl-[heparan sulfate](n) + acetate
Gene Ontology function: GO:0102140 heparan sulfate N-deacetylase activity
